# HECTD4
Organism: Homo sapiens
Identifier: Q9Y4D8
Protein name: Probable E3 ubiquitin-protein ligase HECTD4

Regulation collected from pathway and interaction resources:
BIRC6+RPS27A complex activates HECTD4 [SIGNOR; PMID 34199813]
BIRC6+UBA52 complex activates HECTD4 [SIGNOR; PMID 34199813]
BIRC6+UBB complex activates HECTD4 [SIGNOR; PMID 34199813]
BIRC6+UBC complex activates HECTD4 [SIGNOR; PMID 34199813]
RPS27A+UBE2A complex activates HECTD4 [SIGNOR; PMID 34199813]
RPS27A+UBE2B complex activates HECTD4 [SIGNOR; PMID 34199813]
RPS27A+UBE2C complex activates HECTD4 [SIGNOR; PMID 34199813]
RPS27A+UBE2D1 complex activates HECTD4 [SIGNOR; PMID 34199813]
RPS27A+UBE2D2 complex activates HECTD4 [SIGNOR; PMID 34199813]
RPS27A+UBE2D3 complex activates HECTD4 [SIGNOR; PMID 34199813]
RPS27A+UBE2D4 complex activates HECTD4 [SIGNOR; PMID 34199813]
RPS27A+UBE2E1 complex activates HECTD4 [SIGNOR; PMID 34199813]
RPS27A+UBE2E2 complex activates HECTD4 [SIGNOR; PMID 34199813]
RPS27A+UBE2E3 complex activates HECTD4 [SIGNOR; PMID 34199813]
RPS27A+UBE2G1 complex activates HECTD4 [SIGNOR; PMID 34199813]
RPS27A+UBE2G2 complex activates HECTD4 [SIGNOR; PMID 34199813]
RPS27A+UBE2H complex activates HECTD4 [SIGNOR; PMID 34199813]
RPS27A+UBE2I complex activates HECTD4 [SIGNOR; PMID 34199813]
RPS27A+UBE2J1 complex activates HECTD4 [SIGNOR; PMID 34199813]
RPS27A+UBE2J2 complex activates HECTD4 [SIGNOR; PMID 34199813]
RPS27A+UBE2K complex activates HECTD4 [SIGNOR; PMID 34199813]
RPS27A+UBE2L3 complex activates HECTD4 [SIGNOR; PMID 34199813]
RPS27A+UBE2L5 complex activates HECTD4 [SIGNOR; PMID 34199813]
RPS27A+UBE2L6 complex activates HECTD4 [SIGNOR; PMID 34199813]
RPS27A+UBE2M complex activates HECTD4 [SIGNOR; PMID 34199813]
RPS27A+UBE2N complex activates HECTD4 [SIGNOR; PMID 34199813]
RPS27A+UBE2NL complex activates HECTD4 [SIGNOR; PMID 34199813]
RPS27A+UBE2Q1 complex activates HECTD4 [SIGNOR; PMID 34199813]
RPS27A+UBE2Q2 complex activates HECTD4 [SIGNOR; PMID 34199813]
RPS27A+UBE2R2 complex activates HECTD4 [SIGNOR; PMID 34199813]
RPS27A+UBE2S complex activates HECTD4 [SIGNOR; PMID 34199813]
RPS27A+UBE2T complex activates HECTD4 [SIGNOR; PMID 34199813]
RPS27A+UBE2U complex activates HECTD4 [SIGNOR; PMID 34199813]
RPS27A+UBE2V1 complex activates HECTD4 [SIGNOR; PMID 34199813]
RPS27A+UBE2V2 complex activates HECTD4 [SIGNOR; PMID 34199813]
RPS27A+UBE2W complex activates HECTD4 [SIGNOR; PMID 34199813]
RPS27A+UBE2Z complex activates HECTD4 [SIGNOR; PMID 34199813]
UBA52+UBE2A complex activates HECTD4 [SIGNOR; PMID 34199813]
UBA52+UBE2B complex activates HECTD4 [SIGNOR; PMID 34199813]
UBA52+UBE2C complex activates HECTD4 [SIGNOR; PMID 34199813]
UBA52+UBE2D1 complex activates HECTD4 [SIGNOR; PMID 34199813]
UBA52+UBE2D2 complex activates HECTD4 [SIGNOR; PMID 34199813]
UBA52+UBE2D3 complex activates HECTD4 [SIGNOR; PMID 34199813]
UBA52+UBE2D4 complex activates HECTD4 [SIGNOR; PMID 34199813]
UBA52+UBE2E1 complex activates HECTD4 [SIGNOR; PMID 34199813]
UBA52+UBE2E2 complex activates HECTD4 [SIGNOR; PMID 34199813]
UBA52+UBE2E3 complex activates HECTD4 [SIGNOR; PMID 34199813]
UBA52+UBE2G1 complex activates HECTD4 [SIGNOR; PMID 34199813]
UBA52+UBE2G2 complex activates HECTD4 [SIGNOR; PMID 34199813]
UBA52+UBE2H complex activates HECTD4 [SIGNOR; PMID 34199813]
UBA52+UBE2I complex activates HECTD4 [SIGNOR; PMID 34199813]
UBA52+UBE2J1 complex activates HECTD4 [SIGNOR; PMID 34199813]
UBA52+UBE2J2 complex activates HECTD4 [SIGNOR; PMID 34199813]
UBA52+UBE2K complex activates HECTD4 [SIGNOR; PMID 34199813]
UBA52+UBE2L3 complex activates HECTD4 [SIGNOR; PMID 34199813]
UBA52+UBE2L5 complex activates HECTD4 [SIGNOR; PMID 34199813]
UBA52+UBE2L6 complex activates HECTD4 [SIGNOR; PMID 34199813]
UBA52+UBE2M complex activates HECTD4 [SIGNOR; PMID 34199813]
UBA52+UBE2N complex activates HECTD4 [SIGNOR; PMID 34199813]
UBA52+UBE2NL complex activates HECTD4 [SIGNOR; PMID 34199813]
UBA52+UBE2Q1 complex activates HECTD4 [SIGNOR; PMID 34199813]
UBA52+UBE2Q2 complex activates HECTD4 [SIGNOR; PMID 34199813]
UBA52+UBE2R2 complex activates HECTD4 [SIGNOR; PMID 34199813]
UBA52+UBE2S complex activates HECTD4 [SIGNOR; PMID 34199813]
UBA52+UBE2T complex activates HECTD4 [SIGNOR; PMID 34199813]
UBA52+UBE2U complex activates HECTD4 [SIGNOR; PMID 34199813]
UBA52+UBE2V1 complex activates HECTD4 [SIGNOR; PMID 34199813]
UBA52+UBE2V2 complex activates HECTD4 [SIGNOR; PMID 34199813]
UBA52+UBE2W complex activates HECTD4 [SIGNOR; PMID 34199813]
UBA52+UBE2Z complex activates HECTD4 [SIGNOR; PMID 34199813]
UBB+UBE2A complex activates HECTD4 [SIGNOR; PMID 34199813]
UBB+UBE2B complex activates HECTD4 [SIGNOR; PMID 34199813]
UBB+UBE2C complex activates HECTD4 [SIGNOR; PMID 34199813]
UBB+UBE2D1 complex activates HECTD4 [SIGNOR; PMID 34199813]
UBB+UBE2D2 complex activates HECTD4 [SIGNOR; PMID 34199813]
UBB+UBE2D3 complex activates HECTD4 [SIGNOR; PMID 34199813]
UBB+UBE2D4 complex activates HECTD4 [SIGNOR; PMID 34199813]
UBB+UBE2E1 complex activates HECTD4 [SIGNOR; PMID 34199813]
UBB+UBE2E2 complex activates HECTD4 [SIGNOR; PMID 34199813]
UBB+UBE2E3 complex activates HECTD4 [SIGNOR; PMID 34199813]
UBB+UBE2G1 complex activates HECTD4 [SIGNOR; PMID 34199813]
UBB+UBE2G2 complex activates HECTD4 [SIGNOR; PMID 34199813]
UBB+UBE2H complex activates HECTD4 [SIGNOR; PMID 34199813]
UBB+UBE2I complex activates HECTD4 [SIGNOR; PMID 34199813]
UBB+UBE2J1 complex activates HECTD4 [SIGNOR; PMID 34199813]
UBB+UBE2J2 complex activates HECTD4 [SIGNOR; PMID 34199813]
UBB+UBE2K complex activates HECTD4 [SIGNOR; PMID 34199813]
UBB+UBE2L3 complex activates HECTD4 [SIGNOR; PMID 34199813]
UBB+UBE2L5 complex activates HECTD4 [SIGNOR; PMID 34199813]
UBB+UBE2L6 complex activates HECTD4 [SIGNOR; PMID 34199813]
UBB+UBE2M complex activates HECTD4 [SIGNOR; PMID 34199813]
UBB+UBE2N complex activates HECTD4 [SIGNOR; PMID 34199813]
UBB+UBE2NL complex activates HECTD4 [SIGNOR; PMID 34199813]
UBB+UBE2Q1 complex activates HECTD4 [SIGNOR; PMID 34199813]
UBB+UBE2Q2 complex activates HECTD4 [SIGNOR; PMID 34199813]
UBB+UBE2R2 complex activates HECTD4 [SIGNOR; PMID 34199813]
UBB+UBE2S complex activates HECTD4 [SIGNOR; PMID 34199813]
UBB+UBE2T complex activates HECTD4 [SIGNOR; PMID 34199813]
UBB+UBE2U complex activates HECTD4 [SIGNOR; PMID 34199813]
UBB+UBE2V1 complex activates HECTD4 [SIGNOR; PMID 34199813]
UBB+UBE2V2 complex activates HECTD4 [SIGNOR; PMID 34199813]
UBB+UBE2W complex activates HECTD4 [SIGNOR; PMID 34199813]
UBB+UBE2Z complex activates HECTD4 [SIGNOR; PMID 34199813]
UBC+UBE2A complex activates HECTD4 [SIGNOR; PMID 34199813]
UBC+UBE2B complex activates HECTD4 [SIGNOR; PMID 34199813]
UBC+UBE2C complex activates HECTD4 [SIGNOR; PMID 34199813]
UBC+UBE2D1 complex activates HECTD4 [SIGNOR; PMID 34199813]
UBC+UBE2D2 complex activates HECTD4 [SIGNOR; PMID 34199813]
UBC+UBE2D3 complex activates HECTD4 [SIGNOR; PMID 34199813]
UBC+UBE2D4 complex activates HECTD4 [SIGNOR; PMID 34199813]
UBC+UBE2E1 complex activates HECTD4 [SIGNOR; PMID 34199813]
UBC+UBE2E2 complex activates HECTD4 [SIGNOR; PMID 34199813]
UBC+UBE2E3 complex activates HECTD4 [SIGNOR; PMID 34199813]
UBC+UBE2G1 complex activates HECTD4 [SIGNOR; PMID 34199813]
UBC+UBE2G2 complex activates HECTD4 [SIGNOR; PMID 34199813]
UBC+UBE2H complex activates HECTD4 [SIGNOR; PMID 34199813]
UBC+UBE2I complex activates HECTD4 [SIGNOR; PMID 34199813]
UBC+UBE2J1 complex activates HECTD4 [SIGNOR; PMID 34199813]
UBC+UBE2J2 complex activates HECTD4 [SIGNOR; PMID 34199813]
UBC+UBE2K complex activates HECTD4 [SIGNOR; PMID 34199813]
UBC+UBE2L3 complex activates HECTD4 [SIGNOR; PMID 34199813]
UBC+UBE2L5 complex activates HECTD4 [SIGNOR; PMID 34199813]
UBC+UBE2L6 complex activates HECTD4 [SIGNOR; PMID 34199813]
UBC+UBE2M complex activates HECTD4 [SIGNOR; PMID 34199813]
UBC+UBE2N complex activates HECTD4 [SIGNOR; PMID 34199813]
UBC+UBE2NL complex activates HECTD4 [SIGNOR; PMID 34199813]
UBC+UBE2Q1 complex activates HECTD4 [SIGNOR; PMID 34199813]
UBC+UBE2Q2 complex activates HECTD4 [SIGNOR; PMID 34199813]
UBC+UBE2R2 complex activates HECTD4 [SIGNOR; PMID 34199813]
UBC+UBE2S complex activates HECTD4 [SIGNOR; PMID 34199813]
UBC+UBE2T complex activates HECTD4 [SIGNOR; PMID 34199813]
UBC+UBE2U complex activates HECTD4 [SIGNOR; PMID 34199813]
UBC+UBE2V1 complex activates HECTD4 [SIGNOR; PMID 34199813]
UBC+UBE2V2 complex activates HECTD4 [SIGNOR; PMID 34199813]
UBC+UBE2W complex activates HECTD4 [SIGNOR; PMID 34199813]
UBC+UBE2Z complex activates HECTD4 [SIGNOR; PMID 34199813]
DOT1L (Histone-lysine N-methyltransferase, H3 lysine-79 specific) represses transcription of HECTD4 [SIGNOR; PMID 32814769]
MYC (Myc proto-oncogene protein) represses transcription of HECTD4 [SIGNOR; PMID 32814769]

Intercellular roles and location: intracellular, transmembrane